MNXR160934: Phospholipase A2 (18:0/22:6(4Z,7Z,10Z,13Z,16Z,19Z)) (phosphatidylcholine)

Reaction: 1-18:0-2-lysophosphatidylcholine + (4Z,7Z,10Z,13Z,16Z,19Z)-docosahexaenoate = Phosphatidylcholine(18:0/22:6(4Z,7Z,10Z,13Z,16Z,19Z)) + H2O
Not balanced or not checked.

The same reaction in each source database:
- BiGG PLA2PC_STC_DHA_c (Phospholipase A2 (18:0/22:6(4Z,7Z,10Z,13Z,16Z,19Z)) (phosphatidylcholine)): H+ + Cervonic acid, C22:6 n-3 + 1-18:0-2-lysophosphatidylcholine = H2O H2O + Phosphatidylcholine(18:0/22:6(4Z,7Z,10Z,13Z,16Z,19Z))
